neuropeptide Y
KEGG ortholog K05232
Symbol: NPY

## Pathways
cAMP signaling pathway (map04024)
Neuroactive ligand-receptor interaction (map04080)
Adipocytokine signaling pathway (map04920)
Regulation of lipolysis in adipocytes (map04923)
Alcoholism (map05034)

## Functional classification
KEGG Orthology (KO) > Brite Hierarchies > Protein families: signaling and cellular processes > Cytokines and neuropeptides
Cytokines and neuropeptides > Neuropeptides > GPCR binding

## Genes in model organisms
Homo sapiens (human): NPY
Mus musculus (house mouse): Npy
Rattus norvegicus (rat): Npy
Danio rerio (zebrafish): npy

## Cross-references
GO: 0005184 0031841

## References
Minth CD et al. Cloning, characterization, and DNA sequence of a human cDNA encoding neuropeptide tyrosine. Proc Natl Acad Sci U S A 81:4577-81 (1984) PMID:6589611
Benarroch EE. Neuropeptide Y: its multiple effects in the CNS and potential clinical significance. Neurology 72:1016-20 (2009) doi:10.1212/01.wnl.0000345258.18071.54
